Organism: Homo sapiens
Source: miRTarBase
Content: experimentally tested microRNA to target interactions; genes are those of the organism named

Weak evidence from HITS-CLIP, PMID 19536157 (2):
ABI2 RPS6KA1

Weak evidence from HITS-CLIP, PMID 23313552 (2):
METTL21A, ZMIZ1

Weak evidence from HITS-CLIP, PMID 23824327 (14):
- ARHGAP18 (Rho GTPase activating protein 18)
- ATP1B4 (ATPase Na+/K+ transporting family member beta 4)
- CCDC149 (coiled-coil domain containing 149)
- CRTAP (cartilage associated protein)
- EGFLAM (EGF like, fibronectin type III and laminin G domains)
- ING1 (inhibitor of growth family member 1)
- LDHA (lactate dehydrogenase A)
- LONRF2 (LON peptidase N-terminal domain and ring finger 2)
- NRG2 (neuregulin 2)
- RABGEF1 (RAB guanine nucleotide exchange factor 1)
- RRP36 (ribosomal RNA processing 36)
- SP110 (SP110 nuclear body protein)
- STK4 (serine/threonine kinase 4)
- TMEM50A (transmembrane protein 50A)

Weak evidence from HITS-CLIP, PMID 28735896 (2):
AMFR, LAD1

Weak evidence from PAR-CLIP, PMID 20371350 (4):
- DNAJC24 (DnaJ heat shock protein family (Hsp40) member C24)
- POLDIP2 (DNA polymerase delta interacting protein 2)
- POLQ (DNA polymerase theta)
- TCHHL1 (trichohyalin like 1)

Weak evidence from PAR-CLIP, PMID 21572407 (4):
- EXT1 (exostosin glycosyltransferase 1)
- RAB10 (RAB10, member RAS oncogene family)
- VMA21 (vacuolar ATPase assembly factor VMA21)
- ZNF460 (zinc finger protein 460)

Weak evidence from PAR-CLIP, PMID 22012620 (4):
- RAB32 (RAB32, member RAS oncogene family)
- TAFA3 (TAFA chemokine like family member 3)
- PPP1R10 (protein phosphatase 1 regulatory subunit 10)
- MCFD2 (multiple coagulation factor deficiency 2, ER cargo receptor complex subunit)

Weak evidence from PAR-CLIP, PMID 22100165 (1):
- RPL12 (ribosomal protein L12)

Weak evidence from PAR-CLIP, PMID 23446348 (8):
GLRX GLUL NLRP9 PPP1R15B SLC2A3 WEE1 ZNF207 ZNF703

Weak evidence from PAR-CLIP, PMID 23592263 (18):
ACADSB, BRPF1, C19orf53, CDC5L, CEP120, COLGALT1, DCAF8, FZD7, HES7, HIC2, MRPS27, NEGR1, PMP22, PRICKLE1, PTP4A1, TM6SF2, WNK2, ZNF473

Weak evidence from PAR-CLIP, PMID 24398324 (1):
E2F6

Weak evidence from PAR-CLIP, PMID 26701625 (14):
ASB6 CAMTA2 CDKN1A HNRNPU IFITM3 KLHDC10 LMNB2 NRGN PISD SEC24C SUSD6 TMEM86B TULP3 YWHAZ

Weak evidence from PAR-CLIP, PMID 27292025 (4):
CLASP1, ATP5F1A, PRR5-ARHGAP8, FUT1

microRNA: hsa-miR-4654
